Relations of Homo sapiens D-Xylulose 1-phosphate in Recon X, through Pathway Commons
Pathway Commons derived these pairs by rule from the database's reactions. Any PMIDs belong to those reactions, and may not test the pair.

D-Xylulose 1-phosphate is produced from D-xylulose [PMID 2996495, 6284103, 6298387]; glycerone phosphate(2-) [PMID 2996495, 6284103, 6298387]; glycolaldehyde [PMID 2996495, 6284103, 6298387].
D-Xylulose 1-phosphate is used to produce glycerone phosphate(2-) [PMID 2996495, 6284103, 6298387]; glycolaldehyde [PMID 2996495, 6284103, 6298387].